A compound

[Properties]
* Formula: C10H16O2
* Exact mass: 168.1150
* Mol weight: 168.23

[Reactions]
* (6E)-8-Hydroxylinalool + [Reduced NADPH---hemoprotein reductase] + Oxygen <=> this compound + [Oxidized NADPH---hemoprotein reductase] + 2 H2O (R09924, EC 1.14.14.84)
* Linalool + 2 [Reduced NADPH---hemoprotein reductase] + 2 Oxygen <=> this compound + 2 [Oxidized NADPH---hemoprotein reductase] + 3 H2O (R09925, EC 1.14.14.84)

[Pathways]
* Monoterpenoid biosynthesis (map00902)
* Biosynthesis of secondary metabolites (map01110)

[Classification]
* Lipids > PR  Prenol lipids > PR01 Isoprenoids > PR0102 C10 isoprenoids (monoterpenes) > PR010201 Acyclic monoterpenoids

The compound described above: (6E)-8-Oxolinalool
KEGG compound C20221
Also called: trans-8-Oxolinalool

[Cross-references]
* PubChem: 163311964
